Pathway figure: The apoptosis-related gene/tumor-associated antigen MUC1 in mesenchymal stem cell-mediated treatment of IBD
Paper: “Remodeling the intestinal immune microenvironment”: immune regulation and tissue regeneration by mesenchymal stem/stromal cells in the repair microenvironment of inflammatory bowel disease. Hongkun Li, et al. Front Immunol. 2025;16(NA). PMC12106535, F6
Text mining of the figure suggests these Homo sapiens genes: MSC, MUC1, TLR4, CD4, SLC7A11, LPCAT3, GPX4, POR

Caption: Role of the apoptosis-related gene/tumor-associated antigen MUC1 in mesenchymal stem cell-mediated treatment of IBD. MSCs significantly upregulate the expression of MUC1, which is closely associated with the pathological processes of IBD, by preventing disruption of antioxidant defenses, regulating the sensitivity of cell ferroptosis, and improving inflammation and extraintestinal manifestations of IBD: (A) MUC1 is a tumor-associated antigen that is downregulated in IBD. The presence of abnormal forms of MUC1 has a profound impact on the timing and severity of inflammation, as well as the progression of certain extraintestinal manifestations of IBD. The low-glycosylated and overexpressed MUC1 can attract innate immune system cells, including CD4+ and CD8+ T cells, immature myeloid DCs, and macrophages, thereby promoting acute inflammation. Over time, acute inflammation can evolve into chronic inflammation. The presence of abnormal forms of MUC1 can also enhance the carcinogenic potential of colon and pancreatic cells. (B) MSCs can secrete various intestinal trophic factors and exosomes to inhibit intestinal epithelial cell death. Among these, MUC1 may promote regeneration of the epithelial cell barrier by inhibiting ferroptosis. MUC1 can upregulate ferroptosis-related genes, such as the glutamate/cystine antiporter SLC7A11 and GPX4 in small intestinal crypt epithelial cells while downregulating ACSL4 to facilitate epithelial cell growth. (C) MUC1 has an anti-inflammatory effect by targeting the TLR4/NF-κB signaling pathway and reducing oxidative stress levels. IBD, inflammatory bowel disease; MSCs, Mesenchymal Stromal/Stem Cells; DCs, dendritic cells; IEC, intestinal epithelial cells; MUC1, Mucin 1; CD, Cluster of Differentiation; SLC 7A11, Solute carrier family 7 member 11; GPX 4, Glutathione peroxidase 4; ACSL 4, Acyl-CoA Synthetase Long Chain Family Member 4;TLR, Toll-like receptor; NF-κb, Nuclear factor- kappa B; GSH, Glutathione; PUFAS, Polyunsaturated Fatty Acids; ATP, Adenosine Triphosphate; ROS, Reactive Oxygen Species; LPCAT, Lysophosphatidylcholine Acyltransferase 3; PLs, Phospholipids; ALOXs, Arachidonate Lipoxygenases; PoR, P450 Oxidoreductase
